# FdhE protein
KEGG ortholog K02380
Symbol: fdhE

[Functional classification]
  KEGG Orthology (KO) > Not Included in Pathway or Brite > Unclassified: genetic information processing > Protein processing

[Genes in model organisms]
  Escherichia coli K-12 MG1655: fdhE
  Pseudomonas aeruginosa PAO1: fdhE

[Cross-references]
  COG: COG3058

[References]
  Schlindwein C et al. Identification and expression of the Escherichia coli fdhD and fdhE genes, which are involved in the formation of respiratory formate dehydrogenase. J Bacteriol 172:6112-21 (1990) PMID:2170340
  Schlindwein C and Mandrand MA. Nucleotide sequence of the fdhE gene involved in respiratory formate dehydrogenase formation in Escherichia coli K-12. Gene 97:147-8 (1991) PMID:1995428
